FIZ1: pathway-derived functional interactions
Reactome functional interaction network. Organism: Homo sapiens.

- FIZ1 is acted on by [expression control] YY1.